Organism: Streptomyces griseus subsp. griseus (strain JCM 4626 / CBS 651.72 / NBRC 13350 / KCC S-0626 / ISP 5235)

Member: Proteasome-associated ATPase, gene arc (SGR_5856), UniProt B1W303
  Function: ATPase which is responsible for recognizing, binding, unfolding and translocation of pupylated proteins into the bacterial 20S proteasome core particle. May be essential for opening the gate of the 20S proteasome via an interaction with its C-terminus, thereby allowing substrate entry and access to the site of proteolysis. Thus, the C-termini of the proteasomal ATPase may function like a 'key in a lock' to induce gate opening and therefore regulate proteolysis.
  Evidence for the pathway: by sequence model
Member: Pup--protein ligase, gene pafA (SGR_5863), UniProt B1W310, EC 6.3.1.19
  ATP + [prokaryotic ubiquitin-like protein]-L-glutamate + [protein]-L-lysine = ADP + phosphate + N(6)-([prokaryotic ubiquitin-like protein]-gamma-L-glutamyl)-[protein]-L-lysine.
  Evidence for the pathway: by sequence model
Member: Proteasome subunit alpha, gene prcA (SGR_5860), UniProt B1W307
  Regulation: The formation of the proteasomal ATPase ARC-20S proteasome complex, likely via the docking of the C-termini of ARC into the intersubunit pockets in the alpha-rings, may trigger opening of the gate for substrate entry. Interconversion between the open-gate and close-gate conformations leads to a dynamic regulation of the 20S proteasome proteolysis activity.
  Location: Cytoplasm
  Function: Component of the proteasome core, a large protease complex with broad specificity involved in protein degradation.
  Evidence for the pathway: by sequence model
Member: Proteasome subunit beta, gene prcB (SGR_5859), UniProt B1W306, EC 3.4.25.1
  Cleavage of peptide bonds with very broad specificity.
  Regulation: The formation of the proteasomal ATPase ARC-20S proteasome complex, likely via the docking of the C-termini of ARC into the intersubunit pockets in the alpha-rings, may trigger opening of the gate for substrate entry. Interconversion between the open-gate and close-gate conformations leads to a dynamic regulation of the 20S proteasome proteolysis activity.
  Location: Cytoplasm
  Evidence for the pathway: by sequence model
Member: Prokaryotic ubiquitin-like protein Pup, gene pup (SGR_5858), UniProt B1W305
  Function: Protein modifier that is covalently attached to lysine residues of substrate proteins, thereby targeting them for proteasomal degradation. The tagging system is termed pupylation.
  Evidence for the pathway: by sequence model

Pathway: proteasomal Pup-dependent pathway (protein degradation) in Streptomyces griseus subsp. griseus (strain JCM 4626 / CBS 651.72 / NBRC 13350 / KCC S-0626 / ISP 5235).
